Ipconazole
KEGG compound C18471

Properties:
Formula: C18H24ClN3O
Exact mass: 333.1608
Mol weight: 333.85

Classification:
Pesticides > Pesticides > Fungicides > Conazole fungicides

Cross-references:
CAS: 125225-28-7
PubChem: 124489145
ChEBI: 81770
